Reaction: 2,5-dihydroxybenzoyl-CoA (MNXM11667) + H2O (WATER) = H(+) (MNXM1) + CoA (MNXM727276) + 2,5-dihydroxybenzoate (MNXM850)
Mass and charge balanced.
Compounds:
- 2,5-dihydroxybenzoyl-CoA (MNXM11667; chebi:88147), C28H36N7O19P3S, charge -4, SMILES CC(C)(COP(=O)([O-])OP(=O)([O-])OC[C@H]1O[C@@H](N2C=NC3=C2N=CN=C3N)[C@H](O)[C@@H]1OP(=O)([O-])[O-])[C@@H](O)C(=O)NCCC(=O)NCCSC(=O)C1=C(O)C=CC(O)=C1
- H2O (WATER; mnx:WATER), H2O, charge 0, SMILES [H]O[H]
- H(+) (MNXM1; mnx:PROTON), H, charge 1, SMILES [H+]
- CoA (MNXM727276; chebi:57287), C21H32N7O16P3S, charge -4, SMILES CC(C)(COP(=O)([O-])OP(=O)([O-])OC[C@H]1O[C@@H](N2C=NC3=C2N=CN=C3N)[C@H](O)[C@@H]1OP(=O)([O-])[O-])[C@@H](O)C(=O)NCCC(=O)NCCS
- 2,5-dihydroxybenzoate (MNXM850; chebi:58044), C7H5O4, charge -1, SMILES O=C([O-])C1=C(O)C=CC(O)=C1

The same reaction in each source database:
- MetaCyc: gentisyl-CoA + H2O => gentisate + coenzyme A + H+
- Rhea: 2,5-dihydroxybenzoyl-CoA + H2O = 2,5-dihydroxybenzoate + CoA + H(+)
- SABIO-RK: H2O + 2,5-Dihydroxybenzoyl-CoA = Coenzyme A + 2,5-Dihydroxybenzoate
- ModelSEED: H2O + gentisyl-CoA = CoA + H+ + Gentisate

Names: gentisyl-CoA hydrolase; RXN-11741.c; 4-hydroxybenzoyl-CoA thioesterase
EC numbers: 3.1.2.23 (4-hydroxybenzoyl-CoA thioesterase)
Source identifiers: MetaCyc RXN-11741, Rhea 75187, SABIO-RK 12794, ModelSEED rxn22092
MetaNetX MNXR117131
